Signed pathway graph from Reactome. Organism: Homo sapiens.

- CCNO activates or gives rise to (+) 5-hydroxyuracil; DNA containing UNG2-bound apurinic/apyrimidinic site
- MBD4 glycosylase:thymine complex activates or gives rise to (+) Thymine; DNA containing an MBD4-bound apurinic/apyrimidinic site
- MBD4 glycosylase:uracil complex activates or gives rise to (+) Uracil; DNA containing an MBD4-bound apurinic/apyrimidinic site
- TDG activates or gives rise to (+) DNA containing a TDG-bound apurinic/apyrimidinic site; Thymine
- TDG glycosylase:ethenocytosine complex activates or gives rise to (+) ethenocytosine; DNA containing a TDG-bound apurinic/apyrimidinic site
- TDG glycosylase:thymine complex activates or gives rise to (+) DNA containing a TDG-bound apurinic/apyrimidinic site; Thymine
- TDG glycosylase:uracil complex activates or gives rise to (+) Uracil; DNA containing a TDG-bound apurinic/apyrimidinic site
- UNG2 glycosylase:5-hydroxyuracil complex activates or gives rise to (+) DNA containing UNG2-bound apurinic/apyrimidinic site; 5-hydroxyuracil
- UNG2 glycosylase:uracil complex activates or gives rise to (+) Uracil; DNA containing UNG2-bound apurinic/apyrimidinic site
- hNTH1 glycosylase: foramidopyrimidine complex activates or gives rise to (+) formamidopyrimidine; DNA containing a hNTH1-bound apurinic/apyrimidinic site
- hNTH1 glycosylase:dihydrouracil complex activates or gives rise to (+) Hydrouracil; DNA containing a hNTH1-bound apurinic/apyrimidinic site
- hSMUG1glycosylase:uracil complex activates or gives rise to (+) Uracil; DNA containing an hSMUG1-bound apurinic/apyrimidinic site
- NTHL1 activates or gives rise to (+) DNA containing a hNTH1-bound apurinic/apyrimidinic site
- SMUG1 activates or gives rise to (+) DNA containing an hSMUG1-bound apurinic/apyrimidinic site
- UniProt:O95243-1 MBD4 activates or gives rise to (+) DNA containing an MBD4-bound apurinic/apyrimidinic site
- hNTH1 glycosylase:cytosine glycol complex activates or gives rise to (+) DNA containing a hNTH1-bound apurinic/apyrimidinic site
- hNTH1 glycosylase:thymine glycol activates or gives rise to (+) DNA containing a hNTH1-bound apurinic/apyrimidinic site

Genes (5): CCNO, MBD4, NTHL1, SMUG1, TDG

Pathway: Cleavage of the damaged pyrimidine